# tubulin polyglutamylase TTLL6/13
KEGG ortholog K16582
Symbol: TTLL6_13
EC: 6.3.2.61

[Functional classification]
  KEGG Orthology (KO) > Brite Hierarchies > Protein families: signaling and cellular processes > Cilium and associated proteins
  KEGG Orthology (KO) > Brite Hierarchies > Protein families: signaling and cellular processes > Cytoskeleton proteins
  Enzymes > 6. Ligases > 6.3  Forming carbon-nitrogen bonds > 6.3.2  Acid-D-amino-acid ligases (peptide synthases) > 6.3.2.61  tubulin-glutamate ligase
  Cilium and associated proteins > Primary cilia and associated proteins > Tubulin polyglutamylase and associated proteins
  Cytoskeleton proteins > Eukaryotic cytoskeleton proteins > Microtubules > Tubulin-binding proteins > Tubulin modification proteins > Tubulin polyglutamylases

[Genes in model organisms]
  Homo sapiens (human): TTLL6, TTLL13
  Mus musculus (house mouse): Ttll6, Ttll13
  Drosophila melanogaster (fruit fly): TTLL6A, TTLL6B
  Rattus norvegicus (rat): Ttll6, Ttll13
  Danio rerio (zebrafish): ttll6

[Cross-references]
  GO: 0070740

[References]
  Lee JE et al. CEP41 is mutated in Joubert syndrome and is required for tubulin glutamylation at the cilium. Nat Genet 44:193-9 (2012) doi:10.1038/ng.1078
